A compound

Properties:
  Formula: C17H25N5O15P2
  Exact mass: 601.0822
  Mol weight: 601.3524

Reactions:
  GTP + Valienol 1-phosphate <=> Diphosphate + this compound (R11402, EC 2.7.7.91)
  this compound + Validamine 7-phosphate <=> Validoxylamine A 7'-phosphate + GDP (R11497, EC 2.5.1.135)

Pathways:
  Acarbose and validamycin biosynthesis (map00525)
  Metabolic pathways (map01100)
  Biosynthesis of secondary metabolites (map01110)

Modules:
  Validamycin A biosynthesis, sedoheptulopyranose-7P => validamycin A (M00815)

This compound is GDP-valienol.
KEGG compound C21368

Cross-references:
  PubChem: 319902598
